# tRNA-guanosine34:queuine tRNA-D-ribosyltransferase
KEGG reaction R03789

Equation
tRNA guanine + Queuine <=> tRNA queuine + Guanine

Compounds
  Guanine (C00242, C5H5N5O)
  Queuine (C01449, C12H15N5O3)
  tRNA guanine (C01977, C10H14N5O8P(C5H8O6PR)n(C5H8O6PR)n)
  tRNA queuine (C01978, C17H24N5O10P(C5H8O6PR)n(C5H8O6PR)n)

Substrate-product pairs
  Guanine / tRNA guanine (RC00063)
  Queuine / tRNA queuine (RC00063)

Enzymes
  tRNA-guanosine34 queuine transglycosylase (EC 2.4.2.64)

Orthologs
  queuine tRNA-ribosyltransferase catalytic subunit (QTRT1, K00777): human QTRT1

Cross-references
  RHEA: 16636
